# Fumarate
KEGG compound C00122
Also called: Fumaric acid; trans-Butenedioic acid

Properties
* Formula: C4H4O4
* Exact mass: 116.0110
* Mol weight: 116.07

Reactions
* Succinate + NAD+ <=> Fumarate + NADH + H+ (R00402, EC 1.3.1.6)
* Succinate + FAD <=> FADH2 + Fumarate (R00408)
* Succinate + Acceptor <=> Fumarate + Reduced acceptor (R00412, EC 1.3.99.-)
* L-Aspartate <=> Fumarate + Ammonia (R00490, EC 4.3.1.1)
* (S)-Malate <=> Fumarate + H2O (R01082, EC 4.2.1.2)
* N6-(1,2-Dicarboxyethyl)-AMP <=> Fumarate + AMP (R01083, EC 4.3.2.2)
* 3-Fumarylpyruvate + H2O <=> Fumarate + Pyruvate (R01085, EC 3.7.1.20, 3.7.1.5)
* N-(L-Arginino)succinate <=> Fumarate + L-Arginine (R01086, EC 4.3.2.1)
* Maleic acid <=> Fumarate (R01087, EC 5.2.1.1)
* Carboxymethyloxysuccinate <=> Fumarate + Glycolate (R01336, EC 4.2.99.12)
* Acetoacetate + Fumarate <=> 4-Fumarylacetoacetate + H2O (R01364, EC 3.7.1.2)
* (S)-Dihydroorotate + Fumarate <=> Orotate + Succinate (R01867, EC 1.3.98.1)
* Quinone + Succinate <=> Hydroquinone + Fumarate (R02164, EC 1.3.5.1)
* 1-(5'-Phosphoribosyl)-5-amino-4-(N-succinocarboxamide)-imidazole <=> Fumarate + 1-(5'-Phosphoribosyl)-5-amino-4-imidazolecarboxamide (R04559, EC 4.3.2.2)
* Toluene + Fumarate <=> Benzylsuccinate (R05598, EC 4.1.99.11)
* 2-Hydroxy-6-ketononatrienedioate + H2O <=> 2-Hydroxy-2,4-pentadienoate + Fumarate (R06789, EC 3.7.1.14)
* 2-Methylnaphthalene + Fumarate <=> 2-Naphtylmethylsuccinic acid (R06903, EC 4.1.99.-)
* Fumarate + Coenzyme M + Coenzyme B <=> Succinate + Coenzyme M 7-mercaptoheptanoylthreonine-phosphate heterodisulfide (R10660, EC 1.3.4.1)
* ATP + Fumarate + L-2,3-Diaminopropanoate <=> AMP + Diphosphate + N3-Fumaroyl-L-2,3-diaminopropanoate (R10940, EC 6.3.2.46)
* N6-Succino-2-amino-2'-deoxyadenylate <=> dZMP + Fumarate (R12851, EC 4.3.2.2)
* (2S)-2-Nitrobutanedioate <=> Fumarate + Nitrite (R12947, EC 4.3.99.5)
* Succinate + 2 Ferricytochrome c <=> Fumarate + 2 Ferrocytochrome c (R13137, EC 1.3.2.4)
* Ubiquinone + Succinate <=> Ubiquinol + Fumarate (R13223, EC 1.3.5.1)

Pathways
* Citrate cycle (TCA cycle) (map00020)
* Oxidative phosphorylation (map00190)
* Arginine biosynthesis (map00220)
* Alanine, aspartate and glutamate metabolism (map00250)
* Tyrosine metabolism (map00350)
* Phenylalanine metabolism (map00360)
* Pyruvate metabolism (map00620)
* Styrene degradation (map00643)
* Butanoate metabolism (map00650)
* Carbon fixation pathways in prokaryotes (map00720)
* Nicotinate and nicotinamide metabolism (map00760)
* Biosynthesis of plant secondary metabolites (map01060)
* Biosynthesis of phenylpropanoids (map01061)
* Biosynthesis of terpenoids and steroids (map01062)
* Biosynthesis of alkaloids derived from shikimate pathway (map01063)
* Biosynthesis of alkaloids derived from ornithine, lysine and nicotinic acid (map01064)
* Biosynthesis of alkaloids derived from histidine and purine (map01065)
* Biosynthesis of alkaloids derived from terpenoid and polyketide (map01066)
* Biosynthesis of plant hormones (map01070)
* Metabolic pathways (map01100)
* Biosynthesis of secondary metabolites (map01110)
* Microbial metabolism in diverse environments (map01120)
* Carbon metabolism (map01200)
* Degradation of aromatic compounds (map01220)
* Two-component system (map02020)
* Glucagon signaling pathway (map04922)
* Pathways in cancer (map05200)
* Renal cell carcinoma (map05211)
* Central carbon metabolism in cancer (map05230)

Modules
* Citrate cycle (TCA cycle, Krebs cycle) (M00009)
* Citrate cycle, second carbon oxidation, 2-oxoglutarate => oxaloacetate (M00011)
* Urea cycle (M00029)
* Tyrosine degradation, tyrosine => homogentisate (M00044)
* Succinate dehydrogenase (ubiquinone) (M00148)
* Succinate dehydrogenase, prokaryotes (M00149)
* Fumarate reductase, prokaryotes (M00150)
* Reductive citrate cycle (Arnon-Buchanan cycle) (M00173)
* Dicarboxylate-hydroxybutyrate cycle (M00374)
* 3-Hydroxypropionate bi-cycle (M00376)
* Incomplete reductive citrate cycle, acetyl-CoA => oxoglutarate (M00620)
* Nicotinate degradation, nicotinate => fumarate (M00622)
* Arginine biosynthesis, ornithine => arginine (M00844)
* Arginine biosynthesis, glutamate => acetylcitrulline => arginine (M00845)
* Methylcitrate cycle (M00982)

Networks
* Phenylalanine and tyrosine metabolism (nt06016)

Comment
* Same as: D02308

Cross-references
* CAS: 110-17-8
* PubChem: 3422
* KNApSAcK: C00001183 C00033849
* PDB-CCD: FUM[PDBj]
* NIKKAJI: J2.880K
